Pathway figure: Formation of estrogens, catechol estrogen metabolic pathway of estrogens and depurinating DNA adducts of estrogens
Paper: Etiology and prevention of prevalent types of cancer. Ercole L. Cavalieri, et al. J Rare Dis Res Treat. 2017;2(3):22-29. PMC6404759, Figure 2:

Caption: Formation of estrogens, catechol estrogen metabolic pathway of estrogens and depurinating DNA adducts of estrogens. Activating enzymes and depurinating DNA adducts are in red, and protective enzymes are in green. N-Acetylcysteine (NAC, shown in blue) and resveratrol (Res, shown in burgundy) indicate various steps where NAC and Res can ameliorate unbalanced estrogen metabolism and reduce formation of depurinating estrogen-DNA adducts.
